Pathway figure: Brain arteriovenous malformation biology relevant to hemorrhage and implication for therapeutic development
Paper: Brain arteriovenous malformation biology relevant to hemorrhage and implication for therapeutic development. Helen Kim, et al. Stroke. ;40(3 Suppl):S95-S97. PMC2677752, F1
Possible Homo sapiens genes, matched automatically to the figure's text: IL16, HOXA5, ENG

Caption: After an inciting event, inflammatory or angiogenic activity (MMP, VEGF) initiates microvascular growth and remodeling, which are stabilized through interplay of pathways including TIE-2/ANG and TGF-β or BMP-9 signaling through the ALK-1/ENG pathway. Lack of Integrin β8 and Hox A5, an anti-angiogenic transcription factor, may also play a role. Normal vessels stabilize, but an incipient AVM undergoes a dysplastic response. Arteriovenous (A-V) shunting and high flow rates synergize with the dysplastic response and with inflammatory signals, causing a vicious cycle in a localized area destined to become the nidus. Eventually, the human disease phenotype emerges. Genetic variation can influence any step of the cycle.
